Relations of Homo sapiens CMTM6 in Comparative Toxicogenomics Database, through Pathway Commons

CMTM6 is affected by 2,3,7,8-tetrachlorodibenzodioxine [PMID 21215274, 21632981, 34747641]; Arsenic Trioxide [PMID 20458559]; all-trans-retinoic acid [PMID 23724009, 33167477]; benzo[a]pyrene [PMID 27901495]; cadmium atom [PMID 35301059]; caffeine [PMID 35688186]; calcium dichloride [PMID 25824407]; cyclosporin A [PMID 20106945, 25562108]; dicrotophos [PMID 28302478]; hydrogen peroxide [PMID 20044591]; ivermectin [PMID 32959892]; mifepristone [PMID 17584828]; ozone [PMID 35430440]; phenobarbital [PMID 19159669, 23091169]; testosterone [PMID 33359661]; tunicamycin [PMID 29453283]; urethane [PMID 28818685]; valproic acid [PMID 23179753, 29154799].